DIMBOA glucoside (cpd02934) in ModelSEED biochemistry

formula C15H19NO10, charge 0, mass 373.0; SMILES COc1ccc2c(c1)OC(O[C@@H]1O[C@H](CO)[C@@H](O)[C@H](O)[C@H]1O)C(=O)N2O; InChIKey WTGXAWKVZMQEDA-XGHDNVSXSA-N

Synonyms: (2R)-2-beta-D-Glucopyranosyloxy-4-hydroxy-7-methoxy-(2H)-1,4- benzoxazin-3(4H)-one; 2,4-Dihydroxy-7-methoxy-1,4-benzoxazin-3-one glucoside; 2,4-Dihydroxy-7-methoxy-2H-1,4-benzoxazin-3(4H)-one 2-D-glucoside; DIMBOA-glucoside

KEGG C04831

Formed in:
- UDP-glucose + DIMBOA <=> UDP + H+ + DIMBOA glucoside (rxn03144, EC 2.4.1.202)
- S-Adenosyl-L-methionine + TRIBOA-glucoside <=> S-Adenosyl-homocysteine + H+ + DIMBOA glucoside (rxn14217, EC 2.1.1.241)